Curated chemical-gene interactions, Comparative Toxicogenomics Database
Organism: Mus musculus

The compound results in decreased expression of protein:
- Nos2 (PMID 20506077)

The compound binds to protein:
- Or1a1b (PMID 17601748)

Interactions in context:
- the compound inhibits the reaction [Lipopolysaccharides results in increased degradation of NFKBIA protein] (PMID 20506077)
- the compound inhibits the reaction [Lipopolysaccharides results in increased expression of PTGS2 mRNA] (PMID 20506077)
- the compound inhibits the reaction [Lipopolysaccharides results in increased expression of PTGS2 protein] (PMID 20506077)

Effects on cell and tissue processes:
- the compound inhibits the reaction [Lipopolysaccharides results in increased positive regulation of nitric oxide biosynthetic process], in RAW 264.7 Cells (PMID 20506077)
- the compound inhibits the reaction [Lipopolysaccharides results in increased positive regulation of prostaglandin biosynthetic process], in RAW 264.7 Cells (PMID 20506077)
- the compound inhibits the reaction [[Lipopolysaccharides results in increased positive regulation of prostaglandin biosynthetic process] which results in increased abundance of Dinoprostone], in RAW 264.7 Cells (PMID 20506077)
- the compound inhibits the reaction [Lipopolysaccharides results in increased positive regulation of protein import into nucleus], in RAW 264.7 Cells (PMID 20506077)
- the compound inhibits the reaction [[Lipopolysaccharides results in increased positive regulation of protein import into nucleus] which affects the localization of RELA protein], in RAW 264.7 Cells (PMID 20506077)

Compound: citronellol (MeSH C007078)
